Relations of Homo sapiens TNRC18 in PhosphoSitePlus, through Pathway Commons

TNRC18 has its phosphorylation controlled by CDKL5 [PMID 24719451, 25850435, 34605059].